TIR domain-containing adapter molecule 1 (gene TICAM1, UniProt Q4JF29, BMDBP01615)

Organism: Bos taurus
Type: enzyme
General function: Transcription
Specific function: Involved in innate immunity against invading pathogens. Adapter used by TLR3 and TLR4 (through TICAM2) to mediate NF-kappa-B and interferon-regulatory factor (IRF) activation, and to induce apoptosis. Ligand binding to these receptors results in TRIF recruitment through its TIR domain. Distinct protein-interaction motifs allow recruitment of the effector proteins TBK1, TRAF6 and RIPK1, which in turn, lead to the activation of transcription factors IRF3 and IRF7, NF-kappa-B and FADD respectively (By similarity). Component of a multi-helicase-TICAM1 complex that acts as a cytoplasmic sensor of viral double-stranded RNA (dsRNA) and plays a role in the activation of a cascade of antiviral responses including the induction of proinflammatory cytokines (By similarity).

Associated metabolites
Lead